Pathway figure: Adding a “Notch” to Cardiovascular Disease Therapeutics: A MicroRNA-Based Approach
Paper: Adding a “Notch” to Cardiovascular Disease Therapeutics: A MicroRNA-Based Approach. Luisa Marracino, et al. Front Cell Dev Biol. 2021;9:695114. PMC8435685, F1
Candidate Homo sapiens genes, from OCR of the figure and alias matching: ADAM10, ADAM17, FURIN, CTNNB1, DROSHA, DGCR8

Caption: Schematic representation of the Notch pathway and miRNA biogenesis. (A) The Notch precursor is cleaved by a furin-like protease in the Golgi apparatus and then transported to the plasma membrane. Notch receptor on the membrane is activated by the binding with ligands present on adjacent cells, which induces a second proteolytic cut mediated by A Disintegrin And Metalloprotease (ADAM) 10 or 17, followed by a third cleavage by the γ-secretase complex that releases the Notch intracellular domain (NICD). In the “canonical” Notch signaling, NICD translocates into the nucleus and, through the interaction with the transcription factor CBF1/Suppressor of Hairless/LAG1 (CSL) and the Mastermind-like (MAML) adaptor proteins, modulates the transcription of several target genes. In the “non-canonical” signaling, Notch modulates Wnt/β-catenin, mammalian target of the rapamycin 2 complex (mTORC2)/Akt, Nuclear Factor kappa B (NF-κB), IkB kinase (IKK)-α/β and phosphatase and tensin homolog (PTEN)-induced kinase (PINK1) on mitochondria, independently from CSL. NECD: Notch extracellular domain. (B) In the nucleus, genes coding for miRNAs are transcribed by RNA polymerase II or III into primary miRNAs (pri-miRNAs), which are processed by the complex consisting of RNA-binding protein DGCR8 and type III RNase Drosha, into a stem-loop structure called precursor miRNAs (pre-miRNAs). Afterward, pre-miRNA is transported into the cytoplasm by Exportin-5 complex (Exportin -5_ Ran-GTP), where pre-miRNA is processed by another type III RNase enzyme Dicer to form the mature miRNA duplex. The two strands of the duplex are loaded into Argonaute (Ago) protein to form the RNA-induced silencing complex (RISC); one strand (also called guide strand) is selected to form the functional RISC complex, the other strand (passenger strand) is released from Ago and degraded (). For most miRNAs, one strand is preferentially loaded into Ago, forming the functional RISC, while the other is released and degraded. However, for some miRNAs, both strands give rise to functional miRNAs that are loaded into the RISC. Functional miRNAs regulate gene expression at post-transcriptional level mainly by binding their seed region (nucleotides 2–8) to the 3′-untranslated region (UTR) of their target mRNAs. The interaction miRNA/mRNA modulates gene expression by inhibiting translation or inducing degradation of a specific mRNA depending on the complementarity of the sequence.
